dimethyl phosphate
Homo sapiens, Comparative Toxicogenomics Database, MeSH C007477

Interactions in context:
- DRD4 gene SNP affects the susceptibility to dimethyl phosphate (PMID 29054088)
- [PON1 gene SNP affects the susceptibility to Pesticides] which results in decreased abundance of dimethyl phosphate (PMID 33592467)

Effects on cell and tissue processes:
- dimethyl phosphate results in decreased flagellated sperm motility, in Spermatids (PMID 20850521)
- [DRD4 gene SNP affects the susceptibility to dimethyl phosphate] which affects lipid oxidation, in Urine (PMID 29054088)
- dimethyl phosphate results in decreased spermatid development, in Spermatids (PMID 20850521)
